References for The Mechanosensitive Calcium Channel (MCA) Family (TC 1.A.87)
============================================================

Amano, Y., H. Tsubouchi, H. Shinohara, M. Ogawa, and Y. Matsubayashi. (2007). Tyrosine-sulfated glycopeptide involved in cellular proliferation and expansion in Arabidopsis. Proc. Natl. Acad. Sci. USA 104: 18333-18338.
Beauchet, A., F. Gévaudant, N. Gonzalez, and C. Chevalier. (2021). In search of the still unknown function of FW2.2 / CELL NUMBER REGULATOR, a major regulator of fruit size in tomato. J Exp Bot. [Epub: Ahead of Print]
Bi, G., M. Su, N. Li, Y. Liang, S. Dang, J. Xu, M. Hu, J. Wang, M. Zou, Y. Deng, Q. Li, S. Huang, J. Li, J. Chai, K. He, Y.H. Chen, and J.M. Zhou. (2021). The ZAR1 resistosome is a calcium-permeable channel triggering plant immune signaling. Cell 184: 3528-3541.e12.
Chang, C., G.E. Schaller, S.E. Patterson, S.F. Kwok, E.M. Meyerowitz, and A.B. Bleecker. (1992). The TMK1 gene from Arabidopsis codes for a protein with structural and biochemical characteristics of a receptor protein kinase. Plant Cell 4: 1263-1271.
Choi, J., K. Tanaka, Y. Cao, Y. Qi, J. Qiu, Y. Liang, S.Y. Lee, and G. Stacey. (2014). Identification of a plant receptor for extracellular ATP. Science 343: 290-294.
Dai, N., W. Wang, S.E. Patterson, and A.B. Bleecker. (2013). The TMK subfamily of receptor-like kinases in Arabidopsis display an essential role in growth and a reduced sensitivity to auxin. PLoS One 8: e60990.
Deng, C., B. Pan, M. Engel, and X.F. Huang. (2013). Neuregulin-1 signalling and antipsychotic treatment: potential therapeutic targets in a schizophrenia candidate signalling pathway. Psychopharmacology (Berl) 226: 201-215.
Guan, J., Y. Yang, Q. Shan, H. Zhang, A. Zhou, S. Gong, T. Chai, and K. Qiao. (2023). Plant cadmium resistance 10 enhances tolerance to toxic heavy metals in poplar. Plant Physiol. Biochem 203: 108043.
Hamilton, E.S., A.M. Schlegel, and E.S. Haswell. (2015). United in diversity: mechanosensitive ion channels in plants. Annu Rev Plant Biol 66: 113-137.
Iida H., Furuichi T., Nakano M., Toyota M., Sokabe M. and Tatsumi H. (2014). New candidates for mechano-sensitive channels potentially involved in gravity sensing in Arabidopsis thaliana. Plant Biol (Stuttg). 16 Suppl 1:39-42.
Kamano S., Kume S., Iida K., Lei KJ., Nakano M., Nakayama Y. and Iida H. (2015). Transmembrane Topologies of Ca2+-permeable Mechanosensitive Channels MCA1 and MCA2 in Arabidopsis thaliana. J Biol Chem. 290(52):30901-9.
Kurusu, T., D. Nishikawa, Y. Yamazaki, M. Gotoh, M. Nakano, H. Hamada, T. Yamanaka, K. Iida, Y. Nakagawa, H. Saji, K. Shinozaki, H. Iida, and K. Kuchitsu. (2012). Plasma membrane protein OsMCA1 is involved in regulation of hypo-osmotic shock-induced Ca2+ influx and modulates generation of reactive oxygen species in cultured rice cells. BMC Plant Biol 12: 11.
Kurusu, T., H. Iida, and K. Kuchitsu. (2012). Roles of a putative mechanosensitive plasma membrane Ca2+-permeable channel OsMCA1 in generation of reactive oxygen species and hypo-osmotic signaling in rice. Plant Signal Behav 7: 796-798.
Kurusu, T., T. Yamanaka, M. Nakano, A. Takiguchi, Y. Ogasawara, T. Hayashi, K. Iida, S. Hanamata, K. Shinozaki, H. Iida, and K. Kuchitsu. (2012). Involvement of the putative Ca²⁺-permeable mechanosensitive channels, NtMCA1 and NtMCA2, in Ca²⁺ uptake, Ca²⁺-dependent cell proliferation and mechanical stress-induced gene expression in tobacco (Nicotiana tabacum) BY-2 cells. J Plant Res 125: 555-568.
Kwezi, L., O. Ruzvidzo, J.I. Wheeler, K. Govender, S. Iacuone, P.E. Thompson, C. Gehring, and H.R. Irving. (2011). The phytosulfokine (PSK) receptor is capable of guanylate cyclase activity and enabling cyclic GMP-dependent signaling in plants. J. Biol. Chem. 286: 22580-22588.
Ladwig, F., R.I. Dahlke, N. Stührwohldt, J. Hartmann, K. Harter, and M. Sauter. (2015). Phytosulfokine Regulates Growth in Arabidopsis through a Response Module at the Plasma Membrane That Includes CYCLIC NUCLEOTIDE-GATED CHANNEL17, H+-ATPase, and BAK1. Plant Cell 27: 1718-1729.
Lei, L. and A.C. Spradling. (2016). Mouse oocytes differentiate through organelle enrichment from sister cyst germ cells. Science 352: 95-99.
Li, X., J. Zhang, H. Shi, B. Li, and J. Li. (2022). Rapid responses: receptor-like kinases directly regulate the functions of membrane transport proteins in plants. J Integr Plant Biol. [Epub: Ahead of Print]
Libault, M. and G. Stacey. (2010). Evolution of FW2.2-like (FWL) and PLAC8 genes in eukaryotes. Plant Signal Behav 5: 1226-1228.
Liu, J., X. Fan, Y. Jiang, J. Ni, A. Mo, M. Cai, T. Li, Y. Wang, P. He, S. Hu, T. Peng, C. Peng, and F. Yang. (2023). Strontium alleviated the growth inhibition and toxicity caused by cadmium in rice seedlings. Sci Total Environ 904: 166948. [Epub: Ahead of Print]
Liu, Y., L. Kong, C. Gong, G. Yang, E. Xu, W. Chen, W. Zhang, and X. Chen. (2023). Identification of plant cadmium resistance gene family in Brassica napus and functional analysis of BnPCR10.1 involved in cadmium and copper tolerance. Plant Physiol. Biochem 202: 107989. [Epub: Ahead of Print]
Mosher, S., H. Seybold, P. Rodriguez, M. Stahl, K.A. Davies, S. Dayaratne, S.A. Morillo, M. Wierzba, B. Favery, H. Keller, F.E. Tax, and B. Kemmerling. (2013). The tyrosine-sulfated peptide receptors PSKR1 and PSY1R modify the immunity of Arabidopsis to biotrophic and necrotrophic pathogens in an antagonistic manner. Plant J. 73: 469-482.
Nagar, P., A. Kumar, M. Jain, S. Kumari, and A. Mustafiz. (2020). Genome-wide analysis and transcript profiling of PSKR gene family members in Oryza sativa. PLoS One 15: e0236349.
Oh, M.H., X. Wang, U. Kota, M.B. Goshe, S.D. Clouse, and S.C. Huber. (2009). Tyrosine phosphorylation of the BRI1 receptor kinase emerges as a component of brassinosteroid signaling in Arabidopsis. Proc. Natl. Acad. Sci. USA 106: 658-663.
Okamoto, T., S. Takatani, H. Motose, H. Iida, and T. Takahashi. (2021). The root growth reduction in response to mechanical stress involves ethylene-mediated microtubule reorganization and transmembrane receptor-mediated signal transduction in Arabidopsis. Plant Cell Rep. [Epub: Ahead of Print]
Pérez-Mitta, G. and R. MacKinnon. (2023). Freestanding lipid bilayer tensiometer for the study of mechanosensitive ion channels. Proc. Natl. Acad. Sci. USA 120: e2221541120.
Rodriguez-Furlan, C., A. Emami, and J.M. Van Norman. (2023). Distinct ADP-ribosylation factor-GTP exchange factors govern the opposite polarity of two receptor kinases. Plant Physiol. [Epub: Ahead of Print]
Rübsam, H., C. Krönauer, N.B. Abel, H. Ji, D. Lironi, S.B. Hansen, M. Nadzieja, M.V. Kolte, D. Abel, N. de Jong, L.H. Madsen, H. Liu, J. Stougaard, S. Radutoiu, and K.R. Andersen. (2023). Nanobody-driven signaling reveals the core receptor complex in root nodule symbiosis. Science 379: 272-277.
Schaller, G.E. and A.B. Bleecker. (1993). Receptor-like kinase activity in membranes of Arabidopsis thaliana. FEBS Lett. 333: 306-310.
Shehzad, J., I. Khan, S. Zaheer, A. Farooq, S.K. Chaudhari, and G. Mustafa. (2023). Insights into heavy metal tolerance mechanisms of Brassica species: physiological, biochemical, and molecular interventions. Environ Sci Pollut Res Int 30: 108448-108476.
Shi, Z., Z.T. Graber, T. Baumgart, H.A. Stone, and A.E. Cohen. (2018). Cell Membranes Resist Flow. Cell 175: 1769-1779.e13.
Shigematsu, H., K. Iida, M. Nakano, P. Chaudhuri, H. Iida, and K. Nagayama. (2014). Structural Characterization of the Mechanosensitive Channel Candidate MCA2 from Arabidopsis thaliana. PLoS One 9: e87724.
Song, W.Y., K.S. Choi, d.o.Y. Kim, M. Geisler, J. Park, V. Vincenzetti, M. Schellenberg, S.H. Kim, Y.P. Lim, E.W. Noh, Y. Lee, and E. Martinoia. (2010). Arabidopsis PCR2 is a zinc exporter involved in both zinc extrusion and long-distance zinc transport. Plant Cell 22: 2237-2252.
Song, W.Y., S. Hörtensteiner, R. Tomioka, Y. Lee, and E. Martinoia. (2011). Common functions or only phylogenetically related? The large family of PLAC8 motif-containing/PCR genes. Mol. Cells 31: 1-7.
Torii, K.U., N. Mitsukawa, T. Oosumi, Y. Matsuura, R. Yokoyama, R.F. Whittier, and Y. Komeda. (1996). The Arabidopsis ERECTA gene encodes a putative receptor protein kinase with extracellular leucine-rich repeats. Plant Cell 8: 735-746.
Wang, C., J. Zhang, and J.I. Schroeder. (2017). Two-electrode Voltage-clamp Recordings in Xenopus laevis Oocytes: Reconstitution of Abscisic Acid Activation of SLAC1 Anion Channel via PYL9 ABA Receptor. Bio Protoc 7:.
Ward, N.L. and D.J. Dumont. (2002). The angiopoietins and Tie2/Tek: adding to the complexity of cardiovascular development. Semin Cell Dev Biol 13: 19-27.
Xiong, W., P. Wang, T. Yan, B. Cao, J. Xu, D. Liu, and M. Luo. (2018). The rice "fruit-weight 2.2-like" gene family member OsFWL4 is involved in the translocation of cadmium from roots to shoots. Planta. [Epub: Ahead of Print]
Xu, T., N. Dai, J. Chen, S. Nagawa, M. Cao, H. Li, Z. Zhou, X. Chen, R. De Rycke, H. Rakusová, W. Wang, A.M. Jones, J. Friml, S.E. Patterson, A.B. Bleecker, and Z. Yang. (2014). Cell surface ABP1-TMK auxin-sensing complex activates ROP GTPase signaling. Science 343: 1025-1028.
Zhou, D., D. Godinez-Vidal, J. He, M. Teixeira, J. Guo, L. Wei, J.M. Van Norman, and I. Kaloshian. (2023). A G-type Lectin Receptor Kinase Negatively Regulates Arabidopsis Immunity Against Root-Knot Nematodes. Plant Physiol. [Epub: Ahead of Print]